Mtrr (MGI:MGI:1891037)
Organism: Mus musculus
Type: Gene Ontology causal activity model

Annotated activities:
- Mtrr has FMN binding [sequence orthology: GO_REF:0000008]
- Mtrr has [methionine synthase] reductase (NADPH) activity [sequence orthology: GO_REF:0000008]
- Mtrr has flavin adenine dinucleotide binding [sequence orthology: GO_REF:0000008]
- Mtrr acts causally upstream of or within protein stabilization [sequence orthology: GO_REF:0000008]